Toll-like receptor 4 signaling pathway in alcohol consumption
The Effect of Inflammatory Cytokines in Alcoholic Liver Disease. Hideto Kawaratani, et al. Mediators Inflamm. 2013;2013:495156. PMC3872233, F4

Toll-like receptor 4 signaling pathway in alcohol consumption. Ethanol promotes the translocation of lipopolysaccharide from the gastrointestinal lumen to the portal vein, where it binds to the lipopolysaccharide-binding protein. In Kupffer cells, lipopolysaccharide binds to CD14, which combines with TLR4 activating multiple cytokine genes. TLR4 are activated by MyD88 dependent or independent manner, leading to secretion of TNF-α or IFN-β.

Candidate Homo sapiens genes, from OCR of the figure and alias matching: TLR4, MYD88, IRAK1, IRAK4, IRF3
Candidate Mus musculus genes, from OCR of the figure and alias matching: Myd88, Irak1, Irak4
